CTR86 (SGD:S000000650)
GO-CAM causal activity model. Organism: Saccharomyces cerevisiae S288C.

Annotated activities:
- CTR86 has no recorded molecular function [no data found: GO_REF:0000015]
- CTR86 has no recorded biological process [no data found: GO_REF:0000015]
Other statements:
- CTR86 (located in cytoplasm) [high throughput direct assay: PMID 14562095]
- CTR86 (located in nucleus) [high throughput direct assay: PMID 22842922]